MNXR118576: (13E)-labda-7,13-dien-15-yl-diphosphate lyase (ring-opening)

Reaction: (13E)-labda-7,13-dien-15-yl diphosphate = (2E,6E,10E)-geranylgeranyl diphosphate
Mass and charge balanced.
Compounds:
- (13E)-labda-7,13-dien-15-yl diphosphate (MNXM4155; chebi:63682), C20H33O7P2, charge -3, SMILES CC1=CC[C@H]2C(C)(C)CCC[C@]2(C)[C@H]1CC/C(C)=C/COP(=O)([O-])OP(=O)([O-])[O-]
- (2E,6E,10E)-geranylgeranyl diphosphate (MNXM728266; chebi:58756), C20H33O7P2, charge -3, SMILES CC(C)=CCC/C(C)=C/CC/C(C)=C/CC/C(C)=C/COP(=O)([O-])OP(=O)([O-])[O-]
EC numbers: 5.5.1.30 (labda-7,13-dienyl diphosphate synthase)

The same reaction in each source database:
- KEGG R11871 ((13E)-labda-7,13-dien-15-yl-diphosphate lyase (ring-opening)): Geranylgeranyl diphosphate <=> (13E)-Labda-7,13-dien-15-yl diphosphate
- MetaCyc RXN-14242: geranylgeranyl diphosphate => (13E)-labda-7,13-dien-15-yl diphosphate
- Rhea 54692: (2E,6E,10E)-geranylgeranyl diphosphate = (13E)-labda-7,13-dien-15-yl diphosphate
- ModelSEED rxn46018: Geranylgeranyl diphosphate = (13E)-labda-7,13-dien-15-yl diphosphate
